iNF517: Pentose Phosphate Cycle
Organism: Lactococcus lactis subsp. cremoris MG1363
1 reaction and 2 genes.

1. Ribose-5-phosphate isomerase, EC 5.3.1.6
   Alpha-D-Ribose 5-phosphate ⇌ D-Ribulose 5-phosphate  (cytosol)
   Genes: LLMG_RS12615 or LLMG_RS04880